Pathway: malonyl-CoA biosynthesis
Organism: Salmonella agona (strain SL483)

Class: Lipid metabolism

Sub-pathway: malonyl-CoA from acetyl-CoA
Step 1 of 1: Acetyl-coenzyme A carboxylase carboxyl transferase subunit alpha, gene accA (SeAg_B0273), UniProt B5F8U6, EC 2.1.3.15
  N(6)-carboxybiotinyl-L-lysyl-[protein] + acetyl-CoA = N(6)-biotinyl-L-lysyl-[protein] + malonyl-CoA [RHEA:54728]
  Location: Cytoplasm
  Function: Component of the acetyl coenzyme A carboxylase (ACC) complex. First, biotin carboxylase catalyzes the carboxylation of biotin on its carrier protein (BCCP) and then the CO(2) group is transferred by the carboxyltransferase to acetyl-CoA to form malonyl-CoA.
  Evidence for the pathway: by sequence model
Step 1 of 1: Acetyl-coenzyme A carboxylase carboxyl transferase subunit beta, gene accD (SeAg_B2508), UniProt B5EZQ0, EC 2.1.3.15
  N(6)-carboxybiotinyl-L-lysyl-[protein] + acetyl-CoA = N(6)-biotinyl-L-lysyl-[protein] + malonyl-CoA [RHEA:54728]
  Cofactors: Zn(2+)
  Location: Cytoplasm
  Function: Component of the acetyl coenzyme A carboxylase (ACC) complex. Biotin carboxylase (BC) catalyzes the carboxylation of biotin on its carrier protein (BCCP) and then the CO(2) group is transferred by the transcarboxylase to acetyl-CoA to form malonyl-CoA.
  Evidence for the pathway: by sequence model
